# DLL3
Type: protein
Organism: Homo sapiens
Identifier: Q9NYJ7
Protein name: Delta-like protein 3

Curated causal relations that act on it:
LFNG (Beta-1,3-N-acetylglucosaminyltransferase lunatic fringe) up-regulates DLL3 by binding.
  Evidence (PMID 10934472; Homo sapiens): We find that mammalian lunatic fringe (lfng) inhibits jagged1-mediated signalling and potentiates delta1-mediated signalling through notch1.

MIB1 (E3 ubiquitin-protein ligase MIB1) up-regulates the activity of DLL3 by ubiquitination.
  Evidence (PMID 16140393; Homo sapiens): Mib physically interacts with Delta and promotes its ubiquitination and internalization [66], which have been shown to up-regulate Notch activity.